MNXR121969: RXN-7603.c

Reaction: S-adenosyl-L-homocysteine (MNXM1102167) + H(+) (MNXM1) + theobromine (MNXM905) = S-adenosyl-L-methionine (MNXM1363767) + 3-methylxanthine (MNXM1890)
Mass and charge balanced.
Compounds:
- S-adenosyl-L-homocysteine (MNXM1102167; chebi:57856), C14H20N6O5S, charge 0, SMILES NC1=NC=NC2=C1N=CN2[C@@H]1O[C@H](CSCC[C@H]([NH3+])C(=O)[O-])[C@@H](O)[C@H]1O
- H(+) (MNXM1; mnx:PROTON), H, charge 1, SMILES [H+]
- theobromine (MNXM905; chebi:28946), C7H8N4O2, charge 0, SMILES CN1C=NC2=C1C(=O)NC(=O)N2C
- S-adenosyl-L-methionine (MNXM1363767; chebi:59789), C15H23N6O5S, charge 1, SMILES C[S+](CC[C@H]([NH3+])C(=O)[O-])C[C@H]1O[C@@H](N2C=NC3=C2N=CN=C3N)[C@H](O)[C@@H]1O
- 3-methylxanthine (MNXM1890; chebi:62208), C6H6N4O2, charge 0, SMILES CN1C(=O)NC(=O)C2=C1N=CN2

The same reaction in each source database:
- MetaCyc RXN-7603: S-adenosyl-L-methionine + 3-methylxanthine => H+ + theobromine + S-adenosyl-L-homocysteine
- ModelSEED rxn24325 (RXN-7603.c): S-Adenosyl-L-methionine + 3-Methylxanthine = S-Adenosyl-homocysteine + H+ + Theobromine
